MNXR202191: reaction in the MetaNetX namespace

Reaction: 2-oxoglutarate + a (3R)-3-{[carboxy(hydroxy)methyl]amino}fatty acid + O2 = 2 CO2 + a (3R)-3-isocyanyl-fatty acid + succinate + 2 H2O
Not balanced or not checked.
Compounds:
- 2-oxoglutarate (MNXM1368744; chebi:16810), C5H4O5, charge -2, SMILES O=C([O-])CCC(=O)C(=O)[O-]
- a (3R)-3-{[carboxy(hydroxy)methyl]amino}fatty acid (MNXM1561205; chebi:193082), C5H7NO5*, charge -1, SMILES [*][C@H](CC(=O)[O-])[NH2+]C(O)C(=O)[O-]
- O2 (MNXM735438; chebi:15379), O2, charge 0, SMILES O=O
- CO2 (MNXM13; chebi:16526), CO2, charge 0, SMILES O=C=O
- a (3R)-3-isocyanyl-fatty acid (MNXM1561206; chebi:193084), C4H3NO2*, charge -1, SMILES [*][C@H](CC(=O)[O-])[N+]#[C-]
- succinate (MNXM25; chebi:30031), C4H4O4, charge -2, SMILES O=C([O-])CCC(=O)[O-]
- H2O (WATER; mnx:WATER), H2O, charge 0, SMILES [H]O[H]

The same reaction in each source database:
- Rhea 74943: a (3R)-3-{[carboxy(hydroxy)methyl]amino}fatty acid + 2-oxoglutarate + O2 = a (3R)-3-isocyanyl-fatty acid + succinate + 2 CO2 + 2 H2O
